Reaction: CO2 (MNXM13) + hentriaconta-3,6,9,12,19,22,25,28-octaene-16-one (MNXM98441) = H(+) (MNXM1) + (6Z,9Z,12Z,15Z)-3-oxo-2-[(2Z,5Z,8Z,11Z)-tetradeca-2,5,8,11-tetraen-1-yl]octadeca-6,9,12,15-tetraenoate (MNXM97561)
Mass and charge balanced.
Compounds:
- CO2 (MNXM13; chebi:16526), CO2, charge 0, SMILES O=C=O
- hentriaconta-3,6,9,12,19,22,25,28-octaene-16-one (MNXM98441; metacycM:CPD-14243), C31H46O, charge 0, SMILES CC/C=C\C/C=C\C/C=C\C/C=C\CCC(=O)CC/C=C\C/C=C\C/C=C\C/C=C\CC
- H(+) (MNXM1; mnx:PROTON), H, charge 1, SMILES [H+]
- (6Z,9Z,12Z,15Z)-3-oxo-2-[(2Z,5Z,8Z,11Z)-tetradeca-2,5,8,11-tetraen-1-yl]octadeca-6,9,12,15-tetraenoate (MNXM97561; metacycM:CPD-14241), C32H45O3, charge -1, SMILES CC/C=C\C/C=C\C/C=C\C/C=C\CCC(=O)[C@@H](C/C=C\C/C=C\C/C=C\C/C=C\CC)C(=O)[O-]

The same reaction in each source database:
- MetaCyc: (6Z,9Z,12Z,15Z)-3-oxo-2-[(2Z,5Z,8Z,11Z)-tetradeca-2,5,8,11-tetraen-1-yl]octadeca-6,9,12,15-tetraenoate + H+ => hentriaconta-3,6,9,12,19,22,25,28-octaene-16-one + CO2
- ModelSEED: H+ + hentriaconta-3,6,9,12,19,22,25,28-octaene-16-one-15-oate = CO2 + hentriaconta-3,6,9,12,19,22,25,28-octaene-16-one

Names: RXN-13250.c

Source identifiers: MetaCyc RXN-18571, ModelSEED rxn23508
MetaNetX MNXR176638
